Class: enzyme

Ligands:
- KDX1381 (inhibitor, binding; pKd 7.3; human; PMID 40493957)
- KDX1381 (inhibitor, inhibition; pIC50 7.8; human; PMID 40493957)
- compound 1a [PMID: 24900749] (inhibitor, inhibition; pIC50 8.0; human; PMID 24900749)
- compound 2c [PMID: 22115617] (inhibitor, inhibition; pKi 7.1; human; PMID 22115617)
- silmitasertib (inhibitor, inhibition; pIC50 9.0; human; PMID 21174434)

Target: casein kinase 2, alpha 1 polypeptide subunit
Family: Casein kinase 2 (CK2) family
Genes: human CSNK2A1; mouse Csnk2a1; rat Csnk2a1